Possible Homo sapiens genes, matched automatically to the figure's text: BAS, LUM, RARB, CRABP1, CRABP2, FABP5
Possible Mus musculus genes, matched automatically to the figure's text: Bas, Lum, Rarb, Rxrb, Crabp1, Crabp2, Fabp5

Caption: Associations between components of the retinoid signaling pathway and the phenotype in breast cancer cell linesThe figure illustrates the associations between the indicated retinoid receptors/binding proteins and the Luminal versus Basal phenotype (left panels), ER positivity versus ER negativity (middle panels) as well as HER2 positivity versus HER2 negativity (right panels). The gene-expression microarray and RNA-seq data refer to 42 and 40 breast cancer cell lines, respectively. The P-values of the indicated comparisons after Student's t-test are shown in red. L (red) = Luminal cell lines; B (blue) = Basal cell lines; ER+ (red) = ER-positive cell lines; ER− (red) = ER-negative cell lines; ER− (blue) = ER-negative Luminal cell lines; H+ (red) = HER2-positive cell lines; H− (red) = HER2-negative cell lines; H+ (blue) = HER2-positive Luminal cell lines; H− (blue) = HER2-negative Luminal cell lines. fpkm = fragments per kilobase of exon per million fragments mapped.
Paper: Cellular and molecular determinants of all-trans retinoic acid sensitivity in breast cancer: Luminal phenotype and RARα expression. Floriana Centritto, et al. EMBO Mol Med. 2015 Jul;7(7):950-972. PMC4520659, F4
Pathway figure: Cellular and molecular determinants of all-trans retinoic acid sensitivity in breast cancer: Luminal phenotype and RARA expression
